Organism: Homo sapiens
Source: CollecTRI2
Regulator class: other regulator or complex
Content: signed links from curated resources and from text mining of abstracts (ExTRI2); counts in brackets are statements of an increase or a decrease

Activated targets (2):
- CCND1 (cyclin D1): TRRUST; PMID 19814803
- TGFB1 (transforming growth factor beta 1): NTNU Curated; PMID 11163763

Repressed targets (8):
- PPARG (peroxisome proliferator activated receptor gamma): SIGNOR (0 up, 3 down); PMID 12671681
- FOXO4 (forkhead box O4): TRRUST; PMID 20018851
- FOXO3 (forkhead box O3): TRRUST; PMID 20018851
- FOXO1 (forkhead box O1): TRRUST; PMID 20018851
- CDKN1A (cyclin dependent kinase inhibitor 1A): TRRUST; PMID 19814803
- FASLG (Fas ligand): NTNU Curated; PMID 11397794
- BCL2L11 (BCL2 like 11): NTNU Curated; PMID 15031210
- PTGS2 (prostaglandin-endoperoxide synthase 2): NTNU Curated (0 up, 3 down); PMID 17910039, 24172143

Regulator: TSC22D3 (TSC22 domain family member 3)
